N(7)-methylguanine-tRNA biosynthesis in Legionella pneumophila (strain Corby)

Class: tRNA modification

Member: tRNA (guanine-N(7)-)-methyltransferase, gene trmB (LPC_2863), UniProt A5IHB4, EC 2.1.1.33
  guanosine(46) in tRNA + S-adenosyl-L-methionine = N(7)-methylguanosine(46) in tRNA + S-adenosyl-L-homocysteine [RHEA:42708]
  Function: Catalyzes the formation of N(7)-methylguanine at position 46 (m7G46) in tRNA.
  Evidence for the pathway: by sequence model
